NADH to cytochrome bd oxidase electron transfer

Organism: Mus musculus
Source: MouseCyc (gene list; steps from MetaCyc)

Reactions in order:
1. 5 H+ [in] + NADH [in] + a ubiquinone <=> 4 H+ [out] + NAD+ [in] + a ubiquinol (EC 7.1.1.2; NADH-DEHYDROG-A-RXN; location: inner membrane (sensu Gram-negative Bacteria))
2. 2 ubiquinol + dioxygen [in] + 4 H+ [in] => 2 ubiquinone + 4 H+ [out] + 2 H2O [in] (EC 7.1.1.7; RXN0-5266; location: inner membrane (sensu Gram-negative Bacteria))

Genes (51): mt-Nd6, mt-Nd5, mt-Nd4l, mt-Nd4, mt-Nd3, mt-Nd2, mt-Nd1, Ndufv3, Ndufv2, Ndufv1, Ndufs8, Ndufs7, Ndufs6, Ndufs5, Ndufs4, Ndufs3, Ndufs2, Ndufs1, Ndufc2, Ndufc1, Ndufb11, Ndufb10, Ndufb9, Ndufb8, Ndufb7, Ndufb6, Ndufb5, Ndufb4, Ndufb3, Ndufb2, Ndufb1, Ndufaf4, Ndufaf3, Ndufaf2, Ndufaf1, Ndufab1, Ndufa13, Ndufa12, Ndufa11, Ndufa10, Ndufa9, Ndufa8, Ndufa7, Ndufa6, Ndufa5, Coxfa4l2, Coxfa4, Ndufa3, Ndufa2, Ndufa1, Ndufb11b

Identifier: PWY0-1334
Pathway class: Aerobic Respiration; Electron Transfer Chains
Expected taxonomic range: Metazoa; Bacteria
Key reactions: cytochrome bd-I ubiquinol oxidase; NADH:ubiquinone oxidoreductase (H+-transporting)
